Complex: Heterotrimeric G protein complex (GNAS-L, GNB4, GNGT1)
Species: Homo sapiens
Database: CORUM
Description: GNAS is alternatively spliced, the variant in this complex is GNAS-L.
Synonyms: GNAS-L-GNB4-GNG1 complex; G protein alpha-beta-gamma trimer; G-protein alpha(s)-L-beta4-gamma1 complex
Functions: heterotrimeric G-protein complex; signal transduction; regulation of G protein-coupled receptor signaling pathway
Cell line: Sf9 cells
Purification: coimmunoprecipitation
Reference: PMID 25733868

Subunits (3):
- GNGT1 (G protein subunit gamma transducin 1): Guanine nucleotide-binding protein G(T) subunit gamma-T1
- GNB4 (G protein subunit beta 4): Guanine nucleotide-binding protein subunit beta-4
- GNAS (GNAS complex locus): Guanine nucleotide-binding protein G(s) subunit alpha isoforms short
